Organism: Chlorobium phaeovibrioides (strain DSM 265 / 1930) (Prosthecochloris vibrioformis (strain DSM 265))

Sub-pathway: glycine from L-serine
Step 1 of 1: Serine hydroxymethyltransferase, gene glyA (Cvib_1381), UniProt A4SFY3, EC 2.1.2.1
  (6R)-5,10-methylene-5,6,7,8-tetrahydrofolate + glycine + H2O = (6S)-5,6,7,8-tetrahydrofolate + L-serine [RHEA:15481]
  Cofactors: pyridoxal 5'-phosphate
  Location: Cytoplasm
  Function: Catalyzes the reversible interconversion of serine and glycine with tetrahydrofolate (THF) serving as the one-carbon carrier. This reaction serves as the major source of one-carbon groups required for the biosynthesis of purines, thymidylate, methionine, and other important biomolecules. Also exhibits THF-independent aldolase activity toward beta-hydroxyamino acids, producing glycine and aldehydes, via a retro-aldol mechanism.
  Evidence for the pathway: by sequence model

Pathway: glycine biosynthesis (amino-acid biosynthesis) in Chlorobium phaeovibrioides (strain DSM 265 / 1930) (Prosthecochloris vibrioformis (strain DSM 265)).
